Reaction: SHP2 + IFNRJ2_activated <-> ((IFNRJ2_activated)(SHP2)) (SABIO-RK)

Mus musculus: enzyme, Cntfr (O88507), Jak1 (P52332), Ifna1 (P01572), Ptpn11 (P35235), Cntfr (O88507), Jak1 (P52332), Ifna1 (P01572), Ptpn11 (P35235). Source: Control mechanism of JAK/STAT signal transduction pathway (PMID 12527385).
  - IFNRJ2_activated + SHP2 + IFNRJ + IFNRJ2 => ((IFNRJ2_activated)(SHP2)) + IFNRJ2_activated + ((IFNRJ2_activated)(SHP2)); tissue liver; unimolecular rate constant 0.2 s^-1, concentration(SHP2) 1e-07 M, bimolecular rate constant 1e+06 M^-1 s^-1